Curated chemical-gene interactions, Comparative Toxicogenomics Database
Organism: Homo sapiens

The compound results in decreased expression of mRNA:
- ACTR10, ACVR1B, ADH5, AIF1, ATP6V1G1, ATP6V1H, B2M, BHLHE40, CALM2, CANX, CD63, CDC37L1, CEBPG, CGGBP1, CNBP, COCH, COX6B1, CPNE4, CSE1L, DAZAP2, DDOST, DDX21, DNAJC8, EEF1A1, EEF1G, EFHC1, EIF4A1, EMG1, FBXL5, FCGRT, GLO1, GLUL, GMPPB, GNA13, GNG12, HLA-A, HLA-C, HLA-E, HMGB1, HNRNPA1, HNRNPC, HSP90AB1, ISCA1, ITGA3, ITGB1, ITGB1BP1, KCNH7, KIF3C, LDHA, MMP12, MTCH1, MTMR4, NAE1, NARS1, OAT, OMA1, PCNA, PDCD2, PDP1, PGK1, PLAU, PNMA1, PON2, PPIB, PPP1CA, PPP3CC, PPP4C, PRDX1, PRKAR2B, PRKCB, PSMA7, PTPN12, PTPRK, PVALB, RABGGTA, RABGGTB, RAN, RAP1A, RAP1B, RHEB, RPS16, RPS8, RTN1, RYR2, S100A8, SCAMP1, SEC24B, SERBP1, SKP1, SLC22A15, SLC35B2, SNORD46, SNRPB, SPP1, SRPRA, STK17A, STMN1, VAMP7, TJP1, TPM1, TPT1, TRAPPC11, TUBA4A, TWF1, UBB, UBC, VIM, WSB1, XAB2, XBP1, XRCC6, YWHAQ, YWHAZ (PMID 19654044)

The compound results in increased expression of mRNA:
- ADCY1, ADGRB3, AMPH, ATP2B2, ATXN2, AZGP1, BAK1, BIRC3, BRAF, CCKBR, CD1D, CD80, CHD3, CHRNA4, CNTN1, CYB5B, DFFB, DHODH, ECE1, EGR2, FGF12, G6PC1, GCDH, GNAZ, HADHB, HSPA1A, IDI1, IL15, IL2, IL27RA, ITGB6, KCNA4, KCNF1, KCTD13, KDELR3, KMT2B, LPXN, LTB, MFAP4, MNDA, NIBAN1, OLFM1, P2RY2, PAK3, PAPPA, PGBD3, PLP1, POLB, PRIM2, PSG4, PSG7, PTHLH, SEC31A, SLC12A5, SLC1A2, SNAP25, SRY, SYT11, TM2D1, TNFRSF10A, TXNRD1, RIDA, WIPF1, ZNF37A (PMID 19654044)

Interactions in context:
- the compound results in decreased expression of and results in decreased secretion of SPP1 protein (PMID 19654044)

Compound: Uranium Compounds (MeSH D017974)
